1,3,4-thiadiazole
Rattus norvegicus, Comparative Toxicogenomics Database, MeSH C058949

1,3,4-thiadiazole analog affects the expression of mRNA:
- Acsm3, Cyp11a1, Cyp7a1, Fabp3, Fabp4, Fabp5, Hmgcs1, Lpl, Lrp12, Lrp1b, Pparg (PMID 30905023)

Effects on cell and tissue processes:
- 1,3,4-thiadiazole analog inhibits the reaction [[tyloxapol affects cholesterol metabolic process] which results in increased abundance of Cholesterol], in Serum (PMID 30905023)
- 1,3,4-thiadiazole analog inhibits the reaction [[tyloxapol affects triglyceride metabolic process] which results in increased abundance of Triglycerides], in Serum (PMID 30905023)
